Siglec1
Organism: Mus musculus
Protein name: Sialoadhesin

Ligands in cell-cell communication lists:
1. Spn (Leukosialin): listed by Baccin 2020, ConnectomeDB2025, LIANA mouse consensus, NicheNet v1; membrane ligand; curators' verdict: correct; PMID 11238599
2. Mrc1 (Macrophage mannose receptor 1): listed by ConnectomeDB2025; PMID 10575006
3. Selplg (P-selectin glycoprotein ligand 1): listed by ConnectomeDB2025; PMID 11238599